Organism: Bacillus anthracis (strain A0248)

Sub-pathway: 5-amino-1-(5-phospho-D-ribosyl)imidazole from N(2)-formyl-N(1)-(5-phospho-D-ribosyl)glycinamide
Step 1 of 2: Phosphoribosylformylglycinamidine synthase subunit PurL, gene purL (BAA_0349), UniProt C3PBN0, EC 6.3.5.3
  N(2)-formyl-N(1)-(5-phospho-beta-D-ribosyl)glycinamide + L-glutamine + ATP + H2O = 2-formamido-N(1)-(5-O-phospho-beta-D-ribosyl)acetamidine + L-glutamate + ADP + phosphate + H(+) [RHEA:17129]
  Location: Cytoplasm
  Evidence for the pathway: by sequence model
Step 1 of 2: Phosphoribosylformylglycinamidine synthase subunit PurQ, gene purQ (BAA_0348), UniProt C3PBM9, EC 6.3.5.3, 3.5.1.2
  N(2)-formyl-N(1)-(5-phospho-beta-D-ribosyl)glycinamide + L-glutamine + ATP + H2O = 2-formamido-N(1)-(5-O-phospho-beta-D-ribosyl)acetamidine + L-glutamate + ADP + phosphate + H(+) [RHEA:17129]
  L-glutamine + H2O = L-glutamate + NH4(+) [RHEA:15889]
  Location: Cytoplasm
  Evidence for the pathway: by sequence model
Step 2 of 2: Phosphoribosylformylglycinamidine cyclo-ligase, gene purM (BAA_0351), UniProt C3PBN2, EC 6.3.3.1
  2-formamido-N(1)-(5-O-phospho-beta-D-ribosyl)acetamidine + ATP = 5-amino-1-(5-phospho-beta-D-ribosyl)imidazole + ADP + phosphate + H(+) [RHEA:23032]
  Location: Cytoplasm
  Evidence for the pathway: by sequence model

Sub-pathway: 5-amino-1-(5-phospho-D-ribosyl)imidazole-4-carboxamide from 5-amino-1-(5-phospho-D-ribosyl)imidazole-4-carboxylate
Step 1 of 2: Phosphoribosylaminoimidazole-succinocarboxamide synthase, gene purC (BAA_0346), UniProt C3PBM7, EC 6.3.2.6
  5-amino-1-(5-phospho-D-ribosyl)imidazole-4-carboxylate + L-aspartate + ATP = (2S)-2-[5-amino-1-(5-phospho-beta-D-ribosyl)imidazole-4-carboxamido]succinate + ADP + phosphate + 2 H(+) [RHEA:22628]
  Evidence for the pathway: by sequence model

Sub-pathway: 5-formamido-1-(5-phospho-D-ribosyl)imidazole-4-carboxamide from 5-amino-1-(5-phospho-D-ribosyl)imidazole-4-carboxamide (10-formyl THF route)
Step 1 of 1: Bifunctional purine biosynthesis protein PurH, gene purH (BAA_0353), UniProt C3PBN4, EC 2.1.2.3, 3.5.4.10
  (6R)-10-formyltetrahydrofolate + 5-amino-1-(5-phospho-beta-D-ribosyl)imidazole-4-carboxamide = 5-formamido-1-(5-phospho-D-ribosyl)imidazole-4-carboxamide + (6S)-5,6,7,8-tetrahydrofolate [RHEA:22192]
  IMP + H2O = 5-formamido-1-(5-phospho-D-ribosyl)imidazole-4-carboxamide [RHEA:18445]
  Evidence for the pathway: by sequence model

Sub-pathway: IMP from 5-formamido-1-(5-phospho-D-ribosyl)imidazole-4-carboxamide
Step 1 of 1: Bifunctional purine biosynthesis protein PurH, gene purH (BAA_0353), UniProt C3PBN4, EC 2.1.2.3, 3.5.4.10
  (6R)-10-formyltetrahydrofolate + 5-amino-1-(5-phospho-beta-D-ribosyl)imidazole-4-carboxamide = 5-formamido-1-(5-phospho-D-ribosyl)imidazole-4-carboxamide + (6S)-5,6,7,8-tetrahydrofolate [RHEA:22192]
  IMP + H2O = 5-formamido-1-(5-phospho-D-ribosyl)imidazole-4-carboxamide [RHEA:18445]
  Evidence for the pathway: by sequence model

Pathway: IMP biosynthesis via de novo pathway (purine metabolism) in Bacillus anthracis (strain A0248).
